Caption: Four possible mechanisms responsible for serum levels of histidine, leucine, ornithine, and phenylalanine in patients with LAHNSCC before concurrent chemoradiotherapy. They include: amount of dietary intake (①), consumption in the neutralization against oxidative and pro-inflammatory stress (②), fuel provider for energy production (③), and nitric oxide synthase (NOS)–nitric oxide (NO) pathway (④). First, reduced dietary intake directly results in decreased serum levels of essential amino acids (histidine, leucine, and phenylalanine). Second, essential amino acids are delivered into cells via L-type amino acid transporter 1 (LAT1); once inside, they can neutralize the reactive oxygen species (ROS) and pro-inflammatory mediators using their antioxidative and anti-inflammatory activities or enter into the Krebs cycle for energy production to compensate calorie deficiency from inadequate food intake. Finally, ROS and pro-inflammatory mediators can stimulate thrombopoiesis from mature megakaryocytes in the bone marrow, inhibit lymphocyte differentiation and proliferation, and upregulate NOS and NO production. Produced NO can decrease ornithine decarboxylase (ODC) activity and increase the ornithine levels. The magnitude of oxidative stress and pro-inflammatory mediators are reciprocally regulated by cancer and immune cells, such as regulatory T cells (Treg), macrophages, and myeloid-derived suppressor cells (MDSC), within the tumor microenvironment and in the peripheral blood. ROS and pro-inflammatory mediators can reduce the function of phenylalanine hydroxylase (PAH) and prevent the conversion of phenylalanine to tyrosine. Tetrahydrobiopterin (BH4) and tetrahydrofolate (THF) are essential cofactors for the conversion of phenylalanine into tyrosine and histidine into glutamate, respectively.
Paper: Pretreatment Glasgow Prognostic Score Correlated with Serum Histidine Level and Three-Year Mortality of Patients with Locally Advanced Head and Neck Squamous Cell Carcinoma and Optimal Performance Status. Kun-Yun Yeh, et al. Nutrients. 2022 Sep;14(17):3475. PMC9458049, F2
Pathway figure: Pretreatment Glasgow Prognostic Score Correlated with Serum Histidine Level and Three-Year Mortality of Patients with Locally Advanced Head and Neck Squamous Cell Carcinoma and Optimal Performance Status
